EC 3.5.3.9: allantoate deiminase (BRENDA)
Reaction: Allantoate + H2O = (S)-ureidoglycine + NH3 + CO2
Class: Hydrolases > Acting on carbon-nitrogen bonds, other than peptide bonds > In linear amidines
Synonyms: allantoate amidohydrolase, Allantoate amidinohydrolase, ADE2, ALAH, AtAAH, AAH, allantoate-degrading enzyme, ALLC
BRENDA pathways: allantoin degradation
KEGG pathways: Microbial metabolism in diverse environments; Purine metabolism
MetaCyc pathways: allantoin degradation to ureidoglycolate II (ammonia producing)

Vogels, G.D. Reversible activation of allantoate amidohydrolase by acid-pretreatment and other properties of the enzyme (1966), Biochim. Biophys. Acta, 113, 277-291.
Organisms: Arthrobacter allantoicus, Streptococcus allantoicus
Natural substrates and products: allantoate + 2 H2O -> ureidoglycolate + 2 NH3 + CO2 [Arthrobacter allantoicus, Streptococcus allantoicus]
Metals and ions: Ca2+ [Arthrobacter allantoicus, Streptococcus allantoicus]; Co2+ [Arthrobacter allantoicus, Streptococcus allantoicus]; Mn2+ [Arthrobacter allantoicus, Streptococcus allantoicus]
Activators (+): glutathione (reducing agents) [Arthrobacter allantoicus, Streptococcus allantoicus]
Inhibitors (-): Allantoate (substrate inhibition) [Arthrobacter allantoicus, Streptococcus allantoicus]; Cu2+ [Arthrobacter allantoicus, Streptococcus allantoicus]; Zn2+ [Arthrobacter allantoicus, Streptococcus allantoicus]
pH optimum: 8.5 [Arthrobacter allantoicus, Streptococcus allantoicus]
pH stability: 4 (pretreatment of the enzyme at pH values below pH 4.5 for 30 s leads to an enhancement of enzyme activity for 30-90 times, the enzyme is inactivated at pH values above pH 6, both processes are reversible) [Arthrobacter allantoicus, Streptococcus allantoicus]

Van der Drift, C.; Vogels, G.D. Activation and inactivation of allantoate amidohydrolase (1967), Biochim. Biophys. Acta, 139, 162-168.
Organisms: Streptococcus allantoicus
Natural substrates and products: allantoate + 2 H2O -> ureidoglycolate + 2 NH3 + CO2
Metals and ions: Mn2+ (Mn2+ is essential for activity)
Inhibitors (-): Mn2+
pH optimum: 8.5
pH stability: 4 (pretreatment of the enzyme at pH values below pH 4.5 for 30 s leads to an enhancement of enzyme activity for 30-90 times, the enzyme is inactivated at pH values above pH 6, both processes are reversible)

Van der Drift, C.; Vogels, G.D. Allantoate amidohydrolase II. inactivation and instability (1969), Enzymologia, 36, 278-286.
Organisms: Streptococcus allantoicus
Natural substrates and products: allantoate + 2 H2O -> ureidoglycolate + 2 NH3 + CO2
Inhibitors (-): Cd2+ (at pH 6.5); Co2+ (at pH 6.5); Mn2+ (at pH 6.5); Ni2+ (at pH 6.5)
pH stability: 4 (pretreatment of the enzyme at pH values below pH 4.5 for 30 s leads to an enhancement of enzyme activity for 30-90 times, the enzyme is inactivated at pH values above pH 6, both processes are reversible)

Van der Drift, C.; de Windt, F.E.; Vogels, G.D. Allantoate hydrolysis by allantoate amidohydrolase (1970), Arch. Biochem. Biophys., 136, 273-279.
Organisms: Streptococcus allantoicus
Natural substrates and products: allantoate + 2 H2O -> ureidoglycolate + 2 NH3 + CO2

Bongaerts, G.P.A.; Vogels, G.D. Uric acid degradation by Bacillus fastidiosus strains (1976), J. Bacteriol., 125, 689-697.
Organisms: Metabacillus fastidiosus
Natural substrates and products: allantoate + 2 H2O -> ureidoglycolate + 2 NH3 + CO2

Winkler, R.G.; Polacco, J.C.; Blevins, D.G.; Randall, D.D. Enzymic degradation of allantoate in developing soybeans (1985), Plant Physiol., 79, 787-793.
Organisms: Glycine max
Protein: soybean
Natural substrates and products: allantoate + 3 H2O -> glyoxylate + 4 NH3 + 2 CO2
Metals and ions: Mn2+ (Mn2+ is essential for activity)
Inhibitors (-): Acetohydroxamate; Borate; EDTA
KM: 1 mM for Allantoate

Vitoria, A.P.; Mazzafera, P. Xanthine degradation and related enzyme activities in leaves and fruits of two Coffea species differing in caffeine catabolism (1999), J. Agric. Food Chem., 47, 1851-1855.
Organisms: Glycine max
Source tissue: leaf
Organism: soybean

Xu, Z.; de Windt, F.E.; van der Drift, C. Purification and characterization of allantoate amidohydrolase from Bacillus fastidiosus (1995), Arch. Biochem. Biophys., 324, 99-104.
Organisms: Metabacillus fastidiosus
Natural substrates and products: allantoate + 2 H2O -> ureidoglycolate + 2 NH3 + CO2
Inhibitors (-): diethyldicarbonate
KM: 9 mM for Allantoate
Specific activity: 7.271 µmol/min/mg
Subunits: dimer (2 * 66000, SDS-PAGE)
Molecular weight: 66000 Da (2 * 66000, SDS-PAGE); 128000 Da (nonedenaturating PAGE)
pH optimum: 8.8
Stability: reversibly denatured by urea, guanidine and SDS

Cusa, E.; Obradors, N.; BaldomÓ, L.; Badia, J.; Aguilar, J. Genetic analysis of a chromosomal region containing genes required for assimilation of allantoin nitrogen and linked glyoxylate metabolism in Escherichia coli (1999), J. Bacteriol., 181, 7497-7484.
Organisms: Escherichia coli
Natural substrates and products: allantoate + 2 H2O -> ureidoglycolate + 2 NH3 + CO2
Cloning: overexpression in Escherichia coli

Xu, Z.W.; Zhou, H.X.; Huang, W.N. Some properties of the allantoate amidohydrolase from French bean seedlings (2004), Zhi Wu Sheng Li Yu Fen Zi Sheng Wu Xue Xue Bao, 30, 460-468.
Organisms: Phaseolus vulgaris
Protein: french bean; cv. baishui
Substrates and products: allantoate + 2 H2O -> ureidoglycolate + CO2 + 2 NH3; allantoate + H2O -> ureidoglycine + NH3 + CO2
Metals and ions: Cd2+ (can replace Mn2+, 85% of activity measured in the presence of Mn2+); Mn2+ (no enzyme activity without Mn2+, maximal activity at concentrations between 0.1 and 0.5 mM); Mn2+ (essential for enzyme activity, maximal activity between 0.1-0.5 mM); Mg2+, Ca2+, Cu2+, Co2+ and Fe2+ can not replace Mn2+; Ni2+ (can replace Mn2+, 32% of activity measured in the presence of Mn2+)
Activators (+): lysine; phenylhydrazine crucial for enzyme activity; tryptophan
Inhibitors (-): Co2+ (0.15 mM completely inhibits incubation mixture with Mn2+); Cu2+ (0.15 mM completely inhibits incubation mixture with Mn2+); EDTA (abolishes activation of enzyme by Mn2+; final concentration of 2 mM); Fe2+ (0.15 mM completely inhibits incubation mixture with Mn2+); glycolate (50% activity loss with 0.06 mM glycolate for 10 min at 30°C; strong inhibitor, 50% inhibition at 0.06 mM); glyoxylate (50% activity loss with 0.02 mM glycolate for 10 min at 30°C; strong inhibitor, 50% inhibition at 0.02 mM); guanidine (10% and 80% activity loss with 2 M and 5 M L-guanidine pre-treatment for 10 min at 30°C); iminourea (pre-treatment with 2mM or 5mM results in a loss of acitivity of 10% or 80% of activity); pre-treatment with N-acetylimidazole, iodoacetic acid or 5,5'-dithiobis-(2-nitrobenzoic acid) has no effect on enzyme activity; N-Acetylimidazole (5.6% activity loss with 10 mM n-acetylimidazole 10 min at 30°C); N-bromosuccinimide (100% activity loss with 10 mM n-bromosuccinimide for 10 min at 30°C; pre-treatment completely inhibits activity); pyridoxal 5'-phosphate (pre-treatment with 10 mM completely inhibits activity); pyridoxal-5-phosphate (100% activity loss with 10 mM pyridoxal-5-phosphate for 10 min at 30°C); SDS (50% activity loss with 50 mM SDS pre-treatment for 10 min at 30°C; pre-treatment with 50 mM results in a loss of acitivity of 50% of activity); Urea (5% and 20% activity loss with 2 M and 5 M urea pre-treatment for 10 min at 30°C)
KM: 0.076 mM for Allantoate; 76 mM for Allantoate
Specific activity: 0.0004 µmol/min/mg (ungerminated seeds); 0.00138 µmol/min/mg (in crude extract after first purification); 0.00138 µmol/min/mg (crude extract from seedlings); 0.0018 µmol/min/mg (6-d-old seedlings); 0.776 µmol/min/mg (579fold purified enzyme from seedlings); 0.8 µmol/min/mg (after 579-fold purification); 1 µmol/min/mg (vmax of partially purified ADE2 pool)
Source tissue: cotyledon; leaf; root; seed; seedling
Molecular weight: 13500 Da (gel filtration); 13500 Da (gel filtration on Sephacryl S-200 column)
pH optimum: 8.5; 8.5 (in tricine/NaOH buffer)
Temperature optimum: 30 °C
Thermal stability: 55 °C (treatment for 15 min reveals a loss of 15% of acitivity)
Storage: -30°C, 2 months, 5% loss of activity; -30°C, Tris-HCl buffer, pH 7.5, 2 months; 4°C, 1 week, 10% loss of activity; 4°C, Tris-HCl buffer, pH 7.5, 1 week; 55°C, 15 min, 15% loss of activity
Purification: 579fold purified ond DEAE-Sephadex column, ADE2 pool; gel filtration with Sephacryl S-200 and Sephadex A50 columns, and dialysis against Tris-HCl pH 7.5 at 4°C
Names used: ADE2; ALAH; Allantoate amidinohydrolase; allantoate amidohydrolase; allantoate amidohydrolase (ALAH)

Muratsubaki, H.; Enomoto, K.; Soejima, A.; Satake, K. An enzyme cycling method for measurement of allantoin in human serum (2008), Anal. Biochem., 378, 65-70.
Organisms: Metabacillus fastidiosus, Metabacillus fastidiosus ATCC 29604
Protein: ATCC29604 [Metabacillus fastidiosus, Metabacillus fastidiosus ATCC 29604]
Natural substrates and products: allantoate + H2O -> ureidoglycine + NH3 + CO2 [Metabacillus fastidiosus, Metabacillus fastidiosus ATCC 29604]
Metals and ions: Mn2+ (essential for enzyme activity, catalyzes the second step of the developed assay, ammonia removal reaction in the presence of) [Metabacillus fastidiosus]
Specific activity: enzyme cycling method for measuring allantoin concentrations in human serum, ammonia is liberated from allantoate by the activity of allantoate amidohydrolase, 70 microM allantoin and a concentration of 2 U/ml allantoate amidohydrolase required for maximum absorbance, measurement of allantoin levels in healthy subjects [Metabacillus fastidiosus]
pH optimum: 7.3 (assay at) [Metabacillus fastidiosus]
Temperature optimum: 37 °C (assay at) [Metabacillus fastidiosus]
Stability: preparation of allantoate amidohydrolase stabilized by the addition of 0.1 mM EDTA [Metabacillus fastidiosus]
Application: analysis (development of an enzyme cycling method for measuring allantoin concentrations in human serum) [Metabacillus fastidiosus]
Names used: allantoate amidohydrolase [Metabacillus fastidiosus]

Agarwal, R.; Burley, S.K.; Swaminathan, S. Structural analysis of a ternary complex of allantoate amidohydrolase from Escherichia coli reveals its mechanics (2007), J. Mol. Biol., 368, 450-463.
Organisms: Escherichia coli K-12
Protein: allC (P77425)
Reaction and mechanism: allantoate + H2O = (S)-ureidoglycine + NH3 + CO2 (catalytic mechanism, substrate specificity, and structure-function relationship, functional role of hinge regions during catalysis for open and closed conformations, overview)
Natural substrates and products: allantoate + 2 H2O -> (S)-ureidoglycolate + 2 NH3 + CO2 (one of the crucial alternate steps in purine metabolism, allantoin catabolic pathway, overview)
Substrates and products: allantoate + 2 H2O -> (S)-ureidoglycolate + 2 NH3 + CO2 (the enzyme is specific for allantoate, binding involves residues His228, Asn277, Arg290, and His384)
Metals and ions: sulfate (an allosteric effector responsible for stabilizing substrate binding); Zn2+ (two co-catalytic zinc ions at the active site governs catalytic specificity for hydrolysis of N-carbamyl versus the peptide bond in exopeptidases, binding structure, the two zinc ions have subtly different coordination geometries, overview)
Subunits: dimer (homodimer, catalytic domain structure, three-dimensional structure analysis revealing an alpha/beta scaffold akin to zinc exopeptidases of the peptidase M20 family. The enzyme lacks the (beta/alpha)8-barrel fold characteristic of the amidohydrolases, overview)
pH optimum: 8 (above)
Crystal structure: ternary complex of allantoate amidohydrolase with substrate allantoate and a sulfate ion, X-ray diffraction structure determination and analysis at 2.25 A resolution, modelling
Names used: allantoate amidohydrolase

Werner, A.K.; Sparkes, I.A.; Romeis, T.; Witte, C.P. Identification, biochemical characterization, and subcellular localization of allantoate amidohydrolases from Arabidopsis and soybean (2008), Plant Physiol., 146, 418-430.
Organisms: Arabidopsis thaliana, Glycine max
Protein: AAH (O49434) (ecotype Columbia) [Arabidopsis thaliana]; AAH1 (A9GYV1) (cv. Williams 82, gene aah) [Glycine max]
Natural substrates and products: allantoate + 2 H2O -> (S)-ureidoglycolate + 2 NH3 + CO2 (allantoate degradation is required to recycle purine-ring nitrogen in plants) [Arabidopsis thaliana, Glycine max]
Substrates and products: allantoate + 2 H2O -> (S)-ureidoglycolate + 2 NH3 + CO2 (an ureide) [Arabidopsis thaliana, Glycine max]; substrate specificity, overview, no activity with N-alpha-carbamoyl-L-Asp, N-alpha-carbamoyl-L-Ala, and N-alpha-carbamoyl-Gly [Arabidopsis thaliana]; substrate specificity, overview, no activity with N-lpha-carbamoyl-L-Asp, N-alpha-carbamoyl-L-Ala, and N-alpha-carbamoyl-Gly [Glycine max]
Metals and ions: Mn2+ [Arabidopsis thaliana]; Mn2+ (required for activity) [Glycine max]
Inhibitors (-): Borate [Arabidopsis thaliana, Glycine max]; fluoride [Arabidopsis thaliana, Glycine max]; L-Asn (inhibition via chelating Mn2+, allantoate protects and reverses, competitive or mixed-type inhibition) [Arabidopsis thaliana, Glycine max]; L-Asp (inhibition via chelating Mn2+, allantoate protects and reverses) [Arabidopsis thaliana, Glycine max]; no inhibition by beta-mercaptoethanol, allantoin, urea, N-alpha-acetyl-L-Asn and N-alpha-acetyl-D-Asn, nitrate, and by phenylphosphorodiamidate [Arabidopsis thaliana, Glycine max]
IC50: 0.032 mM for fluoride (pH 8.0, 30°C) [Arabidopsis thaliana]; 0.0425 mM for fluoride (pH 8.0, 30°C) [Glycine max]
Localisation: endoplasmic reticulum [Arabidopsis thaliana, Glycine max]; Golgi apparatus [Arabidopsis thaliana, Glycine max]; peroxisome [Arabidopsis thaliana, Glycine max]
Source tissue: leaf [Arabidopsis thaliana, Glycine max]; distribution, overview [Arabidopsis thaliana, Glycine max]; root [Arabidopsis thaliana, Glycine max]; seedling [Arabidopsis thaliana, Glycine max]; shoot [Arabidopsis thaliana, Glycine max]
Variants: an N-terminally truncated version of AAH-YFP lacking the first 71 amino acids exclusively localized to the cytosol [Arabidopsis thaliana]
Subunits: x * 53100, SDS-PAGE [Arabidopsis thaliana]; x * 51900, SDS-PAGE [Glycine max]
Molecular weight: 51900 Da (x * 51900, SDS-PAGE) [Glycine max]; 53100 Da (x * 53100, SDS-PAGE) [Arabidopsis thaliana]; 100000 Da (gel filtration) [Glycine max]; 103000 Da (gel filtration) [Arabidopsis thaliana]
pH optimum: 8 (assay at) [Arabidopsis thaliana, Glycine max]
Temperature optimum: 30 °C (assay at) [Arabidopsis thaliana, Glycine max]
Cloning: transient expression in Nicotiana tabacum as StrepII-tagged enzyme using the Agrobacterium tumefaciens transfection method [Glycine max]; transient expression in Nicotiana tabacum as StrepII-tagged enzyme using the Agrobacterium tumefaciens transfection method, co-expression of YFP-tagged enzyme in Nicotiana tabacum plants with endoplasmic reticulum and peroxisomal markers [Arabidopsis thaliana]
Purification: recombinant StrepII-tagged enzyme from Nicotiana tabacum leaf extracts to homogeneity by streptavidin affinity chromatography [Arabidopsis thaliana, Glycine max]
Names used: AAH [Arabidopsis thaliana, Glycine max]; allantoate amidohydrolase [Arabidopsis thaliana, Glycine max]

Raso, M.J.; Munoz, A.; Pineda, M.; Piedras, P. Biochemical characterization of an allantoate-degrading enzyme from French bean (Phaseolus vulgaris): the requirement of phenylhydrazine (2007), Planta, 226, 1333-1342.
Organisms: Phaseolus vulgaris
Protein: cv. Great Northern
Natural substrates and products: allantoate + 2 H2O -> ureidoglycolate + 2 NH3 + CO2 (allosteric regulation of the enzyme suggesting a critical role in the regulation of ureide degradation)
Substrates and products: allantoate + 2 H2O -> ureidoglycolate + 2 NH3 + CO2; no activity with ureidoglycolate
Metals and ions: Mn2+ (required)
Activators (+): 2,4-Dinitrophenylhydrazine (can partially substitute for phenylhydrazine, 67% of the activity with phenylhydrazine); L-arginine (can partially substitute for phenylhydrazine, 19% of the activity with phenylhydrazine); L-lysine (can partially substitute for phenylhydrazine, 29% of the activity with phenylhydrazine); phenylhydrazine (completely dependent on phenylhydrazine, which acts as an activator at low concentrations and decreases the affinity of the enzyme for the substrate at higher concentrations, the activation is reduced by pyridoxamine-5'-phosphate and pyridoxal-5'-phosphate)
Inhibitors (-): 2-mercaptoethanol (21% inhibition at 1 mM); Borate (8% inhibition at 10 mM); EDTA (complete inhibition at 10 mM, 85% inhibition at 5 mM, the activity is partially restored only by Mn2+, activity inhibited by EDTA is not recovered after EDTA removal by dialysis); hydroxylamine (67% inhibition at 1 mM); L-Asp (29% inhibition at 10 mM); NEM (15% inhibition at 5 mM); nitrate (inhibits the enzyme, overview)
Specific activity: 0.365 µmol/min/mg (partially purified enzyme)
Source tissue: the activity is lower in extracts obtained from leaves and fruits of French bean grown with nitrate than in plants actively fixing nitrogen
pH optimum: 7 (activity is maximal in the buffers triethanolamine, TES, HEPES, or phosphate, and 25% lower in MES buffer)
Temperature optimum: 35 °C
Thermal stability: 65 °C (30 min, inactivation)
Storage: -20°C, partially purified enzyme, retains the activity for 11 days; 4°C, partially purified enzyme, retains the activity for 4 days
Purification: native enzyme 22.4fold by ultracentrifugation and batch separation using an anion exchanger resin
Names used: allantoate-degrading enzyme

Charlson, D.V.; Korth, K.L.; Purcell, L.C. Allantoate amidohydrolase transcript expression is independent of drought tolerance in soybean (2009), J. Exp. Bot., 60, 847-851.
Organisms: Glycine max
Protein: AAH1 (A9GYV1) (drought-tolerant (Jackson) and drought-sensitive (Williams) genotypes)
Natural substrates and products: allantoate + 2 H2O -> ureidoglycolate + 2 NH3 + CO2
Substrates and products: allantoate + 2 H2O -> ureidoglycolate + 2 NH3 + CO2 (trancript accumulation of allantoate amidohydrolase not associated with an increased ureide catabolism observed in drought-tolerant genotypes, no close association with drought tolerance)
Metals and ions: Mn2+ (required for enzyme activity)
Specific activity: real-time PCR and Northern Blot, ureide accumulation not associated with mRNA expression of allantoate amidohydrolase in drought-tolerant genotypes, expression similar among water treatments and genotypes, further studies on post-translational and enzymatic levels required to dissect the potential role of this gene in drought tolerance
Source tissue: shoot (drought-tolerant and drought-sensitive genotypes, different water treatments)
Names used: AAH

Alamillo, J.M.; Diaz-Leal, J.L.; Sanchez-Moran, M.V.; Pineda, M. Molecular analysis of ureide accumulation under drought stress in Phaseolus vulgaris L. (2010), Plant Cell Environ., 33, 1828-1837.
Organisms: Phaseolus vulgaris
Protein: AAH (A6YS26)
Natural substrates and products: allantoate + H2O -> ureidoglycine + NH3 + CO2
Metals and ions: Mn2+ (dependent on)
Expression: down-regulated (expression of AAH transcript is reduced to about 50% in roots after 10 days of drought stress); expression of AAH transcript remains almost at constant levels in shoots and leaves of drought-stressed plants
Source tissue: leaf; root; shoot; stem
Names used: AAH; allantoate amidohydrolase

Serventi, F.; Ramazzina, I.; Lamberto, I.; Puggioni, V.; Gatti, R.; Percudani, R. Chemical basis of nitrogen recovery through the ureide pathway: Formation and hydrolysis of S-ureidoglycine in plants and bacteria (2010), ACS Chem. Biol., 5, 203-214.
Organisms: Escherichia coli
Protein: allC (P77425)
Natural substrates and products: allantoate + H2O -> (S)-ureidoglycine + NH3 + CO2
Metals and ions: Mn2+ (required)
pH optimum: 7.2 (assay at)
Temperature optimum: 25 °C (assay at)
Names used: allantoate amidohydrolase; ALLC

Diaz-Leal, J.L.; Torralbo, F.; Antonio Quiles, F.; Pineda, M.; Alamillo, J.M. Molecular and functional characterization of allantoate amidohydrolase from Phaseolus vulgaris (2014), Physiol. Plant., 152, 43-58.
Organisms: Phaseolus vulgaris
Protein: AAH (A6YS26) (cultivar Great Northern)
Natural substrates and products: allantoate + H2O -> (S)-ureidoglycine + NH3 + CO2
KM: 0.46 mM for Allantoate (at pH 8.0 and 40°C)
kcat: 18 s-1 for Allantoate (at pH 8.0 and 40°C)
Function: metabolism (main enzyme involved in allantoate degradation in common bean)
Source tissue: hairy root; leaf
Subunits: x * 50000, mature enzyme, SDS-PAGE; x * 52400, calculated from amino acid sequence
Molecular weight: 50000 Da (x * 50000, mature enzyme, SDS-PAGE); 52400 Da (x * 52400, calculated from amino acid sequence)
pH optimum: 8
Temperature optimum: 40 °C
Cloning: expressed in Nicotiana benthamiana and Escherichia coli strain BL21(DE3)
Purification: StrepTactin Sepharose column chromatography
Names used: AAH; allantoate amidohydrolase

Takagi, H.; Watanabe, S.; Tanaka, S.; Matsuura, T.; Mori, I.C.; Hirayama, T.; Shimada, H.; Sakamoto, A. Disruption of ureide degradation affects plant growth and development during and after transition from vegetative to reproductive stages (2018), BMC Plant Biol., 18, 287 .
Organisms: Arabidopsis thaliana
Protein: AAH (O49434) (Heynh. Columbia-0)
Function: malfunction (deletion mutant enzymes show symptoms similar to those of nitrogen deficiency: early flowering, reduced size at maturity, and decreased fertility); metabolism (ureide-degrading enzyme)
Names used: AAH

Xie, T.; Hu, W.; Shen, J.; Xu, J.; Yang, Z.; Chen, X.; Zhu, P.; Chen, M.; Chen, S.; Zhang, H.; Cheng, J. Allantoate amidohydrolase OsAAH is essential for preharvest sprouting resistance in rice (2024), Rice (N.Y.), 17, 28.
Organisms: Oryza sativa Japonica Group
Protein: AAH (Q655X8)
Natural substrates and products: allantoate + H2O -> (S)-ureidoglycine + NH3 + CO2
Function: malfunction (disruption of allantoate deiminase increases the levels of ureides (allantoate and allantoin) and activates the tricarboxylic acid cycle, and thus increased energy levels in developing seeds. The disruption of allantoate deiminase significantly increases asparagine, arginine, and lysine levels, decreases tryptophan levels, and decreases levels of indole-3-acetic acid and abscisic acid); physiological function (allantoate deiminase is essential for preharvest sprouting resistance in rice)
Localisation: endoplasmic reticulum
Source tissue: leaf (highly expressed at the heading stage and gradually increases and then weakly declines in the seed developmental stage); root (highly expressed at the heading stage and gradually increases and then weakly declines in the seed developmental stage)
Names used: allantoate amidohydrolase; OsAAH